RFC complex (activator A 1 complex)

Organism: Homo sapiens

Subunits:
Replication factor C subunit 1 (RFC1, UniProt P35251)
Replication factor C subunit 2 (RFC2, UniProt P35250). The elongation of primed DNA templates by DNA polymerase delta and epsilon requires the action of the accessory proteins proliferating cell nuclear antigen (PCNA) and activator 1. This subunit binds ATP (By similarity).
Replication factor C subunit 3 (RFC3, UniProt P40938). The elongation of primed DNA templates by DNA polymerase delta and epsilon requires the action of the accessory proteins proliferating cell nuclear antigen (PCNA) and activator 1.
Replication factor C subunit 4 (RFC4, UniProt P35249). The elongation of primed DNA templates by DNA polymerase delta and epsilon requires the action of the accessory proteins proliferating cell nuclear antigen (PCNA) and activator 1. This subunit may be involved in the elongation of the multiprimed DNA template.
Replication factor C subunit 5 (RFC5, UniProt P40937). The elongation of primed DNA templates by DNA polymerase delta and epsilon requires the action of the accessory proteins proliferating cell nuclear antigen (PCNA) and activator 1.